Relations of Homo sapiens KCNJ2 in PhosphoSitePlus, through Pathway Commons

KCNJ2 has its phosphorylation controlled by PRKACA [PMID 19843922].